Curated chemical-gene interactions, Comparative Toxicogenomics Database
Organism: organism not stated

The compound results in decreased activity of protein:
- DNMT1 (PMID 21958292)

The compound binds to protein:
- RAPSN (PMID 9668287)

Effects on cell and tissue processes:
- the compound results in decreased DNA methylation, in CD4-Positive T-Lymphocytes (PMID 15286391)

Compound: Procainamide (MeSH D011342)
